Organism: Homo sapiens
Source: CollecTRI2
Regulator class: DNA-binding transcription factor
Content: signed links from curated resources and from text mining of abstracts (ExTRI2); counts in brackets are statements of an increase or a decrease

Activated targets (48):
- TTN (titin): ExTRI2; PMID 34146546
- ADAMTS1 (ADAM metallopeptidase with thrombospondin type 1 motif 1): ExTRI2; PMID 26208718
- PITX2 (paired like homeodomain 2): ExTRI2 (2 up, 0 down); PMID 26208718, 27582060
- ISL1 (ISL LIM homeobox 1): ExTRI2 (2 up, 0 down); PMID 30536329, 30720154
- TBX3 (T-box transcription factor 3): ExTRI2; PMID 17173667, 18451335
- MEF2C (myocyte enhancer factor 2C): ExTRI2; PMID 31265161
- DYRK1A (dual specificity tyrosine phosphorylation regulated kinase 1A): ExTRI2; PMID 27569213
- FGF1 (fibroblast growth factor 1): ExTRI2; PMID 31963871
- CDHR1 (cadherin related family member 1): ExTRI2; PMID 16894625
- ATP2A2 (ATPase sarcoplasmic/endoplasmic reticulum Ca2+ transporting 2): ExTRI2, GEREDB (3 up, 0 down); PMID 18378906, 31609246, 38189150, 27582060
- FGFR1 (fibroblast growth factor receptor 1): ExTRI2 (4 up, 0 down); PMID 31963871
- MAP3K7 (mitogen-activated protein kinase kinase kinase 7): ExTRI2 (4 up, 0 down); PMID 37272627, 37184201
- SCN5A (sodium voltage-gated channel alpha subunit 5): ExTRI2, GOA (10 up, 0 down); PMID 33576403, 22728936, 22706305, 27582060, 36524479
- RYR2 (ryanodine receptor 2): ExTRI2 (2 up, 0 down); PMID 31609246, 29280435, 27582060, 34146546
- TLR3 (toll like receptor 3): ExTRI2; PMID 28782180
- SRF (serum response factor): ExTRI2, GEREDB, NTNU Curated (2 up, 0 down); PMID 15591049
- VEGFA (vascular endothelial growth factor A): ExTRI2; PMID 28469241
- WNT2 (Wnt family member 2): ExTRI2 (2 up, 0 down); PMID 30352852
- RMRP (RNA component of mitochondrial RNA processing endoribonuclease): ExTRI2 (2 up, 0 down); PMID 26415221
- WNT2B (Wnt family member 2B): ExTRI2 (2 up, 0 down); PMID 30352852
- FGF10 (fibroblast growth factor 10): ExTRI2, SIGNOR, GEREDB (6 up, 0 down); PMID 18451335, 12490567, 12810598, 12399308, 12508227
- TEKT2 (tektin 2): ExTRI2; PMID 36936432
- ZFPM2 (zinc finger protein, FOG family member 2): ExTRI2; PMID 38189150
- TEKT4 (tektin 4): ExTRI2; PMID 36936432
- MNDA (myeloid cell nuclear differentiation antigen): ExTRI2 (4 up, 0 down); PMID 16556595, 16556596
- SCN10A (sodium voltage-gated channel alpha subunit 10): ExTRI2 (2 up, 0 down); PMID 22706305
- CDK2 (cyclin dependent kinase 2): ExTRI2 (2 up, 0 down); PMID 24858909
- GSN (gelsolin): ExTRI2; PMID 16894625
- SNAI1 (snail family transcriptional repressor 1): ExTRI2; PMID 24920580
- CDK6 (cyclin dependent kinase 6): ExTRI2; PMID 22898775, 25986147
- MMP13 (matrix metallopeptidase 13): ExTRI2; PMID 28782180
- FGF2 (fibroblast growth factor 2): ExTRI2; PMID 31963871
- CDKN1A (cyclin dependent kinase inhibitor 1A): ExTRI2; PMID 32482027
- SPTB (spectrin beta, erythrocytic): ExTRI2; PMID 36936432
- WNT3A (Wnt family member 3A): ExTRI2; PMID 31265161
- DCTN6 (dynactin subunit 6): ExTRI2; PMID 32482027
- NKX2-5 (NK2 homeobox 5): ExTRI2; PMID 26469858
- MTSS1 (MTSS I-BAR domain containing 1): ExTRI2, SIGNOR (3 up, 0 down); PMID 20802524
- ACTC1 (actin alpha cardiac muscle 1): ExTRI2; PMID 34214246
- TNNT2 (troponin T2, cardiac type): ExTRI2 (4 up, 0 down); PMID 31265161, 34889103, 23144723
- MYH6 (myosin heavy chain 6): ExTRI2, TRRUST, GEREDB (6 up, 0 down); PMID 15735645, 32641638, 33306779, 28434921, 21897873, 23144723, 34146546
- CDK4 (cyclin dependent kinase 4): ExTRI2; PMID 24858909
- MYH7 (myosin heavy chain 7): ExTRI2; PMID 34146546
- NPPB (natriuretic peptide B): ExTRI2 (2 up, 0 down); PMID 30720154
- NPPA (natriuretic peptide A): ExTRI2, TRRUST, SIGNOR, NTNU Curated, DoRothEA_A (25 up, 2 down); PMID 14573514, 18451335, 14978031, 15158141, 16894625, 32641638, 25963046, 37131696 and 13 more
- GJA5 (gap junction protein alpha 5): ExTRI2, TRRUST, GOA (7 up, 1 down); PMID 18451335, 15537493, 15923624, 15289437, 14609032, 11572777, 17332425, 22728936 and 1 more
- CDKN2A (cyclin dependent kinase inhibitor 2A): ExTRI2, TRRUST, SIGNOR, DoRothEA_A (7 up, 0 down); PMID 20802524, 32482027
- GJC3 (gap junction protein gamma 3): ExTRI2; PMID 31678351

Repressed targets (19):
- CCN2 (cellular communication network factor 2): ExTRI2; PMID 28711329
- FN1 (fibronectin 1): ExTRI2; PMID 28711329
- IL2 (interleukin 2): ExTRI2; PMID 29180489
- KLF4 (KLF transcription factor 4): ExTRI2 (0 up, 2 down); PMID 34750102
- MIR183 (microRNA 183): ExTRI2; PMID 31686119
- MMP2 (matrix metallopeptidase 2): ExTRI2; PMID 32482027
- MMP7 (matrix metallopeptidase 7): ExTRI2; PMID 32482027
- MTA2 (metastasis associated 1 family member 2): SIGNOR (0 up, 3 down); PMID 20802524
- MYL2 (myosin light chain 2): ExTRI2; PMID 37131696
- MYL7 (myosin light chain 7): ExTRI2; PMID 37131696
- NANOG (Nanog homeobox): ExTRI2; PMID 31265161
- NES (nestin): ExTRI2; PMID 28834610
- NFATC4 (nuclear factor of activated T cells 4): ExTRI2 (3 up, 2 down); PMID 29180489
- PCNA (proliferating cell nuclear antigen): ExTRI2; PMID 32482027
- POU5F1 (POU class 5 homeobox 1): ExTRI2; PMID 31265161
- PTCH1 (patched 1): ExTRI2; PMID 31373354
- SNCG (synuclein gamma): ExTRI2, SIGNOR (0 up, 4 down); PMID 20802524
- SOX2 (SRY-box transcription factor 2): ExTRI2; PMID 31265161
- TBX1 (T-box transcription factor 1): ExTRI2; PMID 30016433

Targets with no sign in the literature, given a positive sign by the database's default rules (27):
- DSP (desmoplakin): ExTRI2; PMID 27582060
- ELF4 (E74 like ETS transcription factor 4): ExTRI2; PMID 34084162
- SOX9 (SRY-box transcription factor 9): ExTRI2; PMID 15923624
- TBX2 (T-box transcription factor 2): ExTRI2; PMID 17173667
- PCSK6 (proprotein convertase subtilisin/kexin type 6): ExTRI2; PMID 26744331
- ZMIZ1 (zinc finger MIZ-type containing 1): ExTRI2; PMID 34084162
- SALL4 (spalt like transcription factor 4): ExTRI2, GEREDB; PMID 16380715, 16899215
- USP28 (ubiquitin specific peptidase 28): ExTRI2; PMID 36462492
- ITGA9 (integrin subunit alpha 9): TRRUST; PMID 23139255
- BMP4 (bone morphogenetic protein 4): ExTRI2, GEREDB; PMID 20858598
- TMCO1 (transmembrane and coiled-coil domains 1): ExTRI2; PMID 30862618
- NOS3 (nitric oxide synthase 3): ExTRI2; PMID 20974940
- CXCL12 (C-X-C motif chemokine ligand 12): ExTRI2; PMID 25320281
- GJA1 (gap junction protein alpha 1): ExTRI2; PMID 27582060
- SFRP1 (secreted frizzled related protein 1): ExTRI2; PMID 35998637
- RUNX3 (RUNX family transcription factor 3): ExTRI2; PMID 34084162
- TIMP1 (TIMP metallopeptidase inhibitor 1): ExTRI2; PMID 32482027
- WNT16 (Wnt family member 16): ExTRI2; PMID 33058301
- ID2 (inhibitor of DNA binding 2): ExTRI2; PMID 17604724
- CORIN (corin, serine peptidase): ExTRI2; PMID 12154094
- CCL20 (C-C motif chemokine ligand 20): ExTRI2; PMID 25320281
- CXCL8 (C-X-C motif chemokine ligand 8): ExTRI2; PMID 25320281
- GLS2 (glutaminase 2): ExTRI2; PMID 37277029
- GAS1 (growth arrest specific 1): ExTRI2; PMID 22898775
- OSR1 (odd-skipped related transcription factor 1): ExTRI2; PMID 22898775, 25986147
- MMP9 (matrix metallopeptidase 9): ExTRI2; PMID 28757710
- SHOX2 (SHOX homeobox 2): ExTRI2, GEREDB; PMID 20858598

Regulator: TBX5 (T-box transcription factor 5)
